Organism: Homo sapiens
Source: UniProt_keyword, functional category of intercellular communication
Parent category: receptor

Members (839):
ACKR1, ACKR2, ACKR3, ACKR4, ADCYAP1R1, ADGRA1, ADGRA2, ADGRA3, ADGRB1, ADGRB2, ADGRB3, ADGRD1, ADGRD2, ADGRE1, ADGRE2, ADGRE3, ADGRE4P, ADGRE5, ADGRF1, ADGRF2P, ADGRF3, ADGRF4, ADGRF5, ADGRG1, ADGRG2, ADGRG3, ADGRG4, ADGRG5, ADGRG6, ADGRG7, ADGRL1, ADGRL2, ADGRL3, ADGRL4, ADGRV1, ADORA1, ADORA2A, ADORA2B, ADORA3, ADRA1A, ADRA1B, ADRA1D, ADRA2A, ADRA2B, ADRA2C, ADRB1, ADRB2, ADRB3, AGTR1, AGTR2
APLNR, AVPR1A, AVPR1B, AVPR2, BDKRB1, BDKRB2, BRS3, C3AR1, C5AR1, C5AR2, CALCR, CALCRL, CASR, CCKAR, CCKBR, CCR1, CCR10, CCR2, CCR3, CCR4, CCR5, CCR6, CCR7, CCR8, CCR9, CCRL2, CELSR1, CELSR2, CELSR3, CHRM1, CHRM2, CHRM3, CHRM4, CHRM5, CMKLR1, CMKLR2, CNR1, CNR2, CRHR1, CRHR2, CX3CR1, CXCR1, CXCR2, CXCR3, CXCR4, CXCR5, CXCR6, CYSLTR1, CYSLTR2, DRD1
DRD2, DRD3, DRD4, DRD5, EDNRA, EDNRB, F2R, F2RL1, F2RL2, F2RL3, FFAR1, FFAR2, FFAR3, FFAR4, FPR1, FPR2, FPR3, FSHR, FZD1, FZD10, FZD2, FZD3, FZD4, FZD5, FZD6, FZD7, FZD8, FZD9, GABBR1, GABBR2, GALR1, GALR2, GALR3, GCGR, GHRHR, GHSR, GIPR, GLP1R, GLP2R, GNRHR, GNRHR2, GPBAR1, GPER1, GPR101, GPR119, GPR12, GPR132, GPR135, GPR139, GPR141
GPR142, GPR143, GPR146, GPR148, GPR149, GPR15, GPR150, GPR151, GPR152, GPR153, GPR156, GPR157, GPR158, GPR160, GPR161, GPR162, GPR17, GPR171, GPR173, GPR174, GPR176, GPR179, GPR18, GPR182, GPR183, GPR19, GPR20, GPR21, GPR22, GPR25, GPR26, GPR27, GPR3, GPR31, GPR32, GPR32P1, GPR33, GPR34, GPR35, GPR37, GPR37L1, GPR39, GPR4, GPR42, GPR45, GPR50, GPR52, GPR55, GPR6, GPR61
GPR62, GPR63, GPR65, GPR68, GPR75, GPR78, GPR82, GPR83, GPR84, GPR85, GPR87, GPR88, GPRC5A, GPRC5B, GPRC5C, GPRC5D, GPRC6A, GRM1, GRM2, GRM3, GRM4, GRM5, GRM6, GRM7, GRM8, GRPR, HCAR1, HCAR2, HCAR3, HCRTR1, HCRTR2, HRH1, HRH2, HRH3, HRH4, HTR1A, HTR1B, HTR1D, HTR1E, HTR1F, HTR2A, HTR2B, HTR2C, HTR4, HTR5A, HTR6, HTR7, KISS1R, LGR4, LGR5
LGR6, LHCGR, LPAR1, LPAR2, LPAR3, LPAR4, LPAR5, LPAR6, LTB4R, LTB4R2, MAS1, MAS1L, MC1R, MC2R, MC3R, MC4R, MC5R, MCHR1, MCHR2, MLNR, MRGPRD, MRGPRE, MRGPRF, MRGPRG, MRGPRX1, MRGPRX2, MRGPRX3, MRGPRX4, MTNR1A, MTNR1B, NMBR, NMUR1, NMUR2, NPBWR1, NPBWR2, NPFFR1, NPFFR2, NPSR1, NPY1R, NPY2R, NPY4R, NPY4R2, NPY5R, NPY6R, NTSR1, NTSR2, OPN1LW, OPN1MW, OPN1MW2, OPN1MW3
OPN1SW, OPN3, OPN4, OPN5, OPRD1, OPRK1, OPRL1, OPRM1, OR10A2, OR10A3, OR10A4, OR10A5, OR10A6, OR10A7, OR10AC1, OR10AD1, OR10AG1, OR10C1, OR10D3, OR10D4P, OR10G2, OR10G3, OR10G4, OR10G6, OR10G7, OR10G8, OR10G9, OR10H1, OR10H2, OR10H3, OR10H4, OR10H5, OR10J1, OR10J3, OR10J4, OR10J5, OR10J6P, OR10K1, OR10K2, OR10P1, OR10Q1, OR10R2, OR10S1, OR10T2, OR10V1, OR10W1, OR10X1, OR10Z1, OR11A1, OR11G2
OR11H1, OR11H12, OR11H2, OR11H4, OR11H6, OR11H7, OR11L1, OR12D1, OR12D2, OR12D3, OR13A1, OR13C2, OR13C3, OR13C4, OR13C5, OR13C6P, OR13C8, OR13C9, OR13D1, OR13F1, OR13G1, OR13H1, OR13J1, OR14A16, OR14A2, OR14C36, OR14I1, OR14J1, OR14K1, OR14L1, OR1A1, OR1A2, OR1B1, OR1C1, OR1D2, OR1D4, OR1D5, OR1E1, OR1E2, OR1E3, OR1F1, OR1F12P, OR1F2P, OR1G1, OR1I1, OR1J1, OR1J2, OR1J4, OR1K1, OR1L1
OR1L3, OR1L4, OR1L6, OR1L8, OR1M1, OR1N1, OR1N2, OR1P1, OR1Q1, OR1S1, OR1S2, OR2A1, OR2A12, OR2A14, OR2A2, OR2A25, OR2A4, OR2A5, OR2A7, OR2AE1, OR2AG1, OR2AG2, OR2AJ1, OR2AK2, OR2AP1, OR2AT4, OR2B11, OR2B2, OR2B3, OR2B6, OR2B8, OR2C1, OR2C3, OR2D2, OR2D3, OR2F1, OR2F2, OR2G2, OR2G3, OR2G6, OR2H1, OR2H2, OR2I1, OR2J1, OR2J2, OR2J3, OR2K2, OR2L13, OR2L2, OR2L3
OR2L5, OR2L8, OR2M2, OR2M3, OR2M4, OR2M5, OR2M7, OR2S2, OR2T1, OR2T10, OR2T11, OR2T12, OR2T2, OR2T27, OR2T29, OR2T3, OR2T33, OR2T34, OR2T35, OR2T4, OR2T5, OR2T6, OR2T7, OR2T8, OR2V1, OR2V2, OR2W1, OR2W3, OR2W5P, OR2W6P, OR2Y1, OR2Z1, OR3A1, OR3A2, OR3A3, OR3A4P, OR4A15, OR4A16, OR4A47, OR4A4P, OR4A5, OR4A8, OR4B1, OR4C11, OR4C12, OR4C13, OR4C15, OR4C16, OR4C3, OR4C45
OR4C46, OR4C5, OR4C6, OR4D1, OR4D10, OR4D11, OR4D2, OR4D5, OR4D6, OR4D9, OR4E1, OR4E2, OR4F15, OR4F17, OR4F21, OR4F3, OR4F4, OR4F5, OR4F6, OR4K1, OR4K13, OR4K14, OR4K15, OR4K17, OR4K2, OR4K3, OR4K5, OR4L1, OR4M1, OR4M2, OR4M2B, OR4N2, OR4N4, OR4N4C, OR4N5, OR4P4, OR4Q2, OR4Q3, OR4S1, OR4S2, OR4X1, OR4X2, OR51A2, OR51A4, OR51A7, OR51B2, OR51B4, OR51B5, OR51B6, OR51C1
OR51D1, OR51E1, OR51E2, OR51F1, OR51F2, OR51G1, OR51G2, OR51H1, OR51I1, OR51I2, OR51J1, OR51L1, OR51M1, OR51Q1, OR51S1, OR51T1, OR51V1, OR52A1, OR52A4P, OR52A5, OR52B2, OR52B4, OR52B6, OR52D1, OR52E1, OR52E2, OR52E4, OR52E5, OR52E6, OR52E8, OR52H1, OR52I1, OR52I2, OR52J3, OR52K1, OR52K2, OR52L1, OR52L2P, OR52M1, OR52N1, OR52N2, OR52N4, OR52N5, OR52P1, OR52R1, OR52W1, OR52Z1P, OR56A1, OR56A3, OR56A4
OR56A5, OR56B1, OR56B2, OR56B4, OR5A1, OR5A2, OR5AC1, OR5AC2, OR5AK2, OR5AK3P, OR5AL1, OR5AN1, OR5AP2, OR5AR1, OR5AS1, OR5AU1, OR5B12, OR5B17, OR5B2, OR5B21, OR5B3, OR5BS1, OR5C1, OR5D13, OR5D14, OR5D16, OR5D18, OR5F1, OR5G3, OR5H1, OR5H14, OR5H15, OR5H2, OR5H6, OR5H8, OR5I1, OR5J2, OR5K1, OR5K2, OR5K3, OR5K4, OR5L1, OR5L2, OR5M1, OR5M10, OR5M11, OR5M3, OR5M8, OR5M9, OR5P2
OR5P3, OR5T1, OR5T2, OR5T3, OR5V1, OR5W2, OR6A2, OR6B1, OR6B2, OR6B3, OR6C1, OR6C2, OR6C3, OR6C4, OR6C6, OR6C65, OR6C68, OR6C70, OR6C74, OR6C75, OR6C76, OR6F1, OR6J1, OR6K2, OR6K3, OR6K6, OR6M1, OR6N1, OR6N2, OR6P1, OR6Q1, OR6S1, OR6T1, OR6V1, OR6X1, OR6Y1, OR7A10, OR7A17, OR7A2P, OR7A5, OR7C1, OR7C2, OR7D2, OR7D4, OR7E24, OR7G1, OR7G2, OR7G3, OR8A1, OR8B12
OR8B2, OR8B3, OR8B4, OR8B8, OR8D1, OR8D2, OR8D4, OR8G1, OR8G2P, OR8G3, OR8G5, OR8H1, OR8H2, OR8H3, OR8I2, OR8J1, OR8J2, OR8J3, OR8K1, OR8K3, OR8K5, OR8S1, OR8U1, OR8U3, OR8U8, OR8U9, OR9A1P, OR9A2, OR9A4, OR9G1, OR9G4, OR9G9, OR9H1, OR9I1, OR9K2, OR9Q1, OR9Q2, OXER1, OXGR1, OXTR, P2RY1, P2RY10, P2RY11, P2RY12, P2RY13, P2RY14, P2RY2, P2RY4, P2RY6, P2RY8
PRLHR, PROKR1, PROKR2, PTAFR, PTGDR, PTGDR2, PTGER1, PTGER2, PTGER3, PTGER4, PTGFR, PTGIR, PTH1R, PTH2R, QRFPR, RGR, RHO, RRH, RXFP1, RXFP2, RXFP3, RXFP4, S1PR1, S1PR2, S1PR3, S1PR4, S1PR5, SCTR, SMO, SSTR1, SSTR2, SSTR3, SSTR4, SSTR5, SUCNR1, TAAR1, TAAR2, TAAR3P, TAAR5, TAAR6, TAAR8, TAAR9, TACR1, TACR2, TACR3, TAS1R1, TAS1R2, TAS1R3, TAS2R1, TAS2R10
TAS2R13, TAS2R14, TAS2R16, TAS2R19, TAS2R2, TAS2R20, TAS2R3, TAS2R30, TAS2R31, TAS2R33, TAS2R36, TAS2R38, TAS2R39, TAS2R4, TAS2R40, TAS2R41, TAS2R42, TAS2R43, TAS2R45, TAS2R46, TAS2R5, TAS2R50, TAS2R60, TAS2R7, TAS2R8, TAS2R9, TBXA2R, TRHR, TSHR, UTS2R, VIPR1, VIPR2, VN1R1, VN1R17P, VN1R2, VN1R3, VN1R4, VN1R5, XCR1

Category: gpcr